Pathway figure: Coregulator activity by signaling pathways can result in gene-specific effects
Paper: Gene-specific actions of transcriptional coregulators facilitate physiological plasticity: Evidence for a physiological coregulator code. Michael R. Stallcup, et al. Trends Biochem Sci. ;45(6):497-510. PMC7230073, F3

Caption: The glucocorticoid receptor (GR), like other transcription factors, binds to many genomic loci that serve as enhancer and silencer elements for specific genes and regulate the transcription of these genes. GR regulates genes involved in many physiological pathways, including anti-inflammatory, metabolic, and tissue remodeling pathways. Different GR target genes require different sets of coregulators (colored rectangles) for glucocorticoid (black circles) regulation of their transcription. Each coregulator can undergo specific post-translational modifications (PTM) controlled by a variety of signal transduction pathways. Different signaling pathways control modifications to different coregulators. The modifications regulate the activities of the coregulators. GR target genes belonging to a specific physiological pathway use similar sets of coregulators, while GR target genes belonging to different physiological pathways require different sets of coregulators. Stimulation of a specific signaling pathway will affect the activities of one or a specific subset of coregulators. As a result, activation of a specific signaling pathway will alter the glucocorticoid regulation of some, but not all of the physiological pathways targeted by GR, thus, in effect, “fine tuning” the physiological responses caused by glucocorticoids by regulating the activities of specific coregulators.
